arntl1a (ZFIN:ZDB-GENE-000509-1)
Organism: Danio rerio
Type: Gene Ontology causal activity model

Annotated activities:
- bmal1a acts causally upstream of or within circadian rhythm [genetic interaction: PMID 15657039]
- bmal1a acts causally upstream of or within positive regulation of DNA-templated transcription [mutant phenotype: PMID 15591021]
- bmal1a acts causally upstream of or within response to light stimulus [genetic interaction: PMID 15657039]
- bmal1a acts causally upstream of or within negative regulation of DNA-templated transcription [direct assay: PMID 12354100]
- bmal1a acts causally upstream of or within regulation of vasculature development [mutant phenotype: PMID 22884368]
- bmal1a acts causally upstream of or within photoperiodism [expression pattern: PMID 11517315]
- bmal1a has protein binding [physical interaction: PMID 17785416]
- bmal1a has protein binding; input clocka [physical interaction: PMID 19652538]
- bmal1a has transcription cis-regulatory region binding; input vegfab [physical interaction: PMID 22884368]
Other statements:
- bmal1a (contributes to DNA binding) [direct assay: PMID 15591021]
- bmal1a (part of protein-containing complex) [direct assay: PMID 15591021]
- bmal1a (part of transcription regulator complex) [direct assay: PMID 15591021]